ATP synthase subunit gamma, mitochondrial (ATP3, YBR039W, UniProt P38077); also called F-ATPase gamma subunit

Organism: Saccharomyces cerevisiae S288C
Location: Mitochondrion. Mitochondrion inner membrane; Peripheral membrane protein
General function: Energy production and conversion
Specific function: Mitochondrial membrane ATP synthase (F(1)F(0) ATP synthase or Complex V) produces ATP from ADP in the presence of a proton gradient across the membrane which is generated by electron transport complexes of the respiratory chain. F-type ATPases consist of two structural domains, F(1) - containing the extramembraneous catalytic core, and F(0) - containing the membrane proton channel, linked together by a central stalk and a peripheral stalk. During catalysis, ATP synthesis in the catalytic domain of F(1) is coupled via a rotary mechanism of the central stalk subunits to proton translocation. Part of the complex F(1) domain and the central stalk which is part of the complex rotary element. The gamma subunit protrudes into the catalytic domain formed of alpha(3)beta(3). Rotation of the central stalk against the surrounding alpha(3)beta(3) subunits leads to hydrolysis of ATP in three separate catalytic sites on the beta subunits

Gene Ontology:
Component: proton-transporting ATP synthase complex, catalytic core F(1); macromolecular complex; protein complex; proton-transporting two-sector ATPase complex, catalytic domain
Function: monovalent inorganic cation transmembrane transporter activity; hydrogen ion transmembrane transporter activity; transporter activity; transmembrane transporter activity; substrate-specific transmembrane transporter activity; ion transmembrane transporter activity; cation transmembrane transporter activity; proton-transporting ATPase activity, rotational mechanism; inorganic cation transmembrane transporter activity; hydrogen ion transporting ATP synthase activity, rotational mechanism
Process: nitrogen compound metabolic process; cellular nitrogen compound metabolic process; nucleobase, nucleoside, nucleotide and nucleic acid metabolic process; nucleobase, nucleoside and nucleotide metabolic process; nucleoside phosphate metabolic process; nucleotide metabolic process; purine nucleotide metabolic process; metabolic process; purine nucleotide biosynthetic process; purine nucleoside triphosphate biosynthetic process; purine ribonucleoside triphosphate biosynthetic process; ATP biosynthetic process; ATP synthesis coupled proton transport

References:
PMID 7929329, PMID 7498726, PMID 12898710, PMID 7813418, PMID 17322287, PMID 14562106, PMID 10576729, PMID 17082766, PMID 19233840